Scheme illustrates the role of serine/threonine phosphatase 1 (PP1) binding to WNK4 at aa 695–699 in mediating the effect of c-Src on the SGK1-WNK4 interaction
Protein phosphatase 1 modulates the inhibitory effect of With-no-Lysine kinase 4 on ROMK channels. Dao-Hong Lin, et al. Am J Physiol Renal Physiol. 2012 Jul 1;303(1):F110-F119. PMC3431139, Fig. 10

Scheme illustrates the role of serine/threonine phosphatase 1 (PP1) binding to WNK4 at aa 695–699 in mediating the effect of c-Src on the SGK1-WNK4 interaction. A solid line and dotted line represent an enhanced and a diminished effect, respectively. The gray fonts mean that the particular signaling pathway is inactivated.

Text mining of the figure suggests these Homo sapiens genes: SRC, SGK1, WNK4
